Fatty acid elongation in Ogataea polymorpha
Subsystem of hanpo-GEM, a genome-scale metabolic model of Ogataea polymorpha. It holds 32 reactions and 7 genes.

reaction | equation | compartment | EC | gene rule | PMID
r_2151: enoyl-ACP reductase (butanoyl-ACP) | H+ + NADPH + trans-but-2-enoyl-ACP -> NADP(+) + butanoyl-ACP | mitochondrion | 1.3.1.104 | Hanpo2_17423 | 11509667
r_2152: enoyl-ACP reductase (hexanoyl-ACP) | H+ + NADPH + trans-hex-2-enoyl-ACP -> NADP(+) + hexanoyl-ACP | mitochondrion | 1.3.1.104 | Hanpo2_17423 | 11509667
r_2153: enoyl-ACP reductase (octanoyl-ACP) | H+ + NADPH + trans-oct-2-enoyl-ACP -> NADP(+) + octanoyl-ACP | mitochondrion | 1.3.1.104 | Hanpo2_17423 | 11509667
r_2154: elongase I (3-oxotetradecanoyl-CoA) | lauroyl-CoA + malonyl-CoA + H+ -> carbon dioxide + coenzyme A + 3-oxotetradecanoyl-CoA | endoplasmic reticulum membrane | 2.3.1.199 | Hanpo2_85337 or Hanpo2_87824 | 22345606
r_2161: B-ketoacyl-CoA reductase ((S)-3-hydroxytetradecanoyl-CoA) | H+ + 3-oxotetradecanoyl-CoA + NADPH -> NADP(+) + (S)-3-hydroxytetradecanoyl-CoA | endoplasmic reticulum membrane | 1.1.1.330 | Hanpo2_15214 | 22345606
r_2168: B-hydroxyacyl-CoA dehydratase (trans-tetradec-2-enoyl-CoA) | (S)-3-hydroxytetradecanoyl-CoA <-> H2O + trans-tetradec-2-enoyl-CoA | endoplasmic reticulum membrane | 4.2.1.134 | Hanpo2_17379 | 22345606
r_2175: trans-2-enoyl-CoA reductase (n-C14:0CoA) | H+ + NADPH + trans-tetradec-2-enoyl-CoA -> myristoyl-CoA + NADP(+) | endoplasmic reticulum membrane | 1.3.1.93 | Hanpo2_15639 | -
r_2155: elongase I (3-oxopalmitoyl-CoA) | malonyl-CoA + H+ + myristoyl-CoA -> carbon dioxide + coenzyme A + 3-oxopalmitoyl-CoA | endoplasmic reticulum membrane | 2.3.1.199 | Hanpo2_85337 or Hanpo2_87824 | 22345606
r_2162: B-ketoacyl-CoA reductase ((S)-3-hydroxypalmitoyl-CoA) | H+ + 3-oxopalmitoyl-CoA + NADPH -> NADP(+) + (S)-3-hydroxypalmitoyl-CoA | endoplasmic reticulum membrane | 1.1.1.330 | Hanpo2_15214 | 22345606
r_2169: B-hydroxyacyl-CoA dehydratase (trans-hexadec-2-enoyl-CoA) | (S)-3-hydroxypalmitoyl-CoA <-> H2O + trans-hexadec-2-enoyl-CoA | endoplasmic reticulum membrane | 4.2.1.134 | Hanpo2_17379 | 22345606
r_2176: trans-2-enoyl-CoA reductase (n-C16:0CoA) | H+ + NADPH + trans-hexadec-2-enoyl-CoA -> palmitoyl-CoA + NADP(+) | endoplasmic reticulum membrane | 1.3.1.93 | Hanpo2_15639 | -
r_2156: elongase II (3-oxooctadecanoyl-CoA) | malonyl-CoA + H+ + palmitoyl-CoA -> carbon dioxide + coenzyme A + 3-oxooctadecanoyl-CoA | endoplasmic reticulum membrane | 2.3.1.199 | Hanpo2_85337 or Hanpo2_87824 | 22345606
r_2163: B-ketoacyl-CoA reductase (3-hydroxyoctadecanoyl-CoA) | H+ + 3-oxooctadecanoyl-CoA + NADPH -> NADP(+) + 3-hydroxyoctadecanoyl-CoA | endoplasmic reticulum membrane | 1.1.1.330 | Hanpo2_15214 | 22345606
r_2170: B-hydroxyacyl-CoA dehydratase (trans-octadec-2-enoyl-CoA) | 3-hydroxyoctadecanoyl-CoA <-> H2O + trans-octadec-2-enoyl-CoA | endoplasmic reticulum membrane | 4.2.1.134 | Hanpo2_17379 | 22345606
r_2177: trans-2-enoyl-CoA reductase (n-C18:0CoA) | H+ + NADPH + trans-octadec-2-enoyl-CoA -> stearoyl-CoA + NADP(+) | endoplasmic reticulum membrane | 1.3.1.93 | Hanpo2_15639 | -
r_2157: elongase II or III (3-oxoicosanoyl-CoA) | malonyl-CoA + H+ + stearoyl-CoA -> carbon dioxide + coenzyme A + 3-oxoicosanoyl-CoA | endoplasmic reticulum membrane | 2.3.1.199 | Hanpo2_85337 or Hanpo2_87824 | 22345606
r_2164: B-ketoacyl-CoA reductase (3-hydroxyicosanoyl-CoA) | H+ + 3-oxoicosanoyl-CoA + NADPH -> NADP(+) + 3-hydroxyicosanoyl-CoA | endoplasmic reticulum membrane | 1.1.1.330 | Hanpo2_15214 | 22345606
r_2171: B-hydroxyacyl-CoA dehydratase (trans-icos-2-enoyl-CoA) | 3-hydroxyicosanoyl-CoA <-> H2O + trans-icos-2-enoyl-CoA | endoplasmic reticulum membrane | 4.2.1.134 | Hanpo2_17379 | 22345606
r_2178: trans-2-enoyl-CoA reductase (n-C20:0CoA) | H+ + NADPH + trans-icos-2-enoyl-CoA -> icosanoyl-CoA + NADP(+) | endoplasmic reticulum membrane | 1.3.1.93 | Hanpo2_15639 | -
r_2158: elongase II or III (3-oxodocosanoyl-CoA) | malonyl-CoA + H+ + icosanoyl-CoA -> carbon dioxide + coenzyme A + 3-oxodocosanoyl-CoA | endoplasmic reticulum membrane | 2.3.1.199 | Hanpo2_85337 or Hanpo2_87824 | 22345606
r_2165: B-ketoacyl-CoA reductase (3-hydroxydocosanoyl-CoA) | H+ + 3-oxodocosanoyl-CoA + NADPH -> NADP(+) + 3-hydroxydocosanoyl-CoA | endoplasmic reticulum membrane | 1.1.1.330 | Hanpo2_15214 | 22345606
r_2172: B-hydroxyacyl-CoA dehydratase (trans-docos-2-enoyl-CoA) | 3-hydroxydocosanoyl-CoA <-> H2O + trans-docos-2-enoyl-CoA | endoplasmic reticulum membrane | 4.2.1.134 | Hanpo2_17379 | 22345606
r_2179: trans-2-enoyl-CoA reductase (n-C22:0CoA) | H+ + NADPH + trans-docos-2-enoyl-CoA -> docosanoyl-CoA + NADP(+) | endoplasmic reticulum membrane | 1.3.1.93 | Hanpo2_15639 | -
r_2159: elongase II or III (3-oxotetracosanoyl-CoA) | malonyl-CoA + H+ + docosanoyl-CoA -> carbon dioxide + coenzyme A + 3-oxotetracosanoyl-CoA | endoplasmic reticulum membrane | 2.3.1.199 | Hanpo2_85337 or Hanpo2_87824 | 22345606
r_2166: B-ketoacyl-CoA reductase (3-hydroxytetracosanoyl-CoA) | H+ + 3-oxotetracosanoyl-CoA + NADPH -> NADP(+) + 3-hydroxytetracosanoyl-CoA | endoplasmic reticulum membrane | 1.1.1.330 | Hanpo2_15214 | 22345606
r_2173: B-hydroxyacyl-CoA dehydratase (trans-tetracos-2-enoyl-CoA) | 3-hydroxytetracosanoyl-CoA <-> H2O + trans-tetracos-2-enoyl-CoA | endoplasmic reticulum membrane | 4.2.1.134 | Hanpo2_17379 | 22345606
r_2180: trans-2-enoyl-CoA reductase (n-C24:0CoA) | H+ + NADPH + trans-tetracos-2-enoyl-CoA -> tetracosanoyl-CoA + NADP(+) | endoplasmic reticulum membrane | 1.3.1.93 | Hanpo2_15639 | -
r_2160: elongase III (3-oxohexacosanoyl-CoA) | malonyl-CoA + H+ + tetracosanoyl-CoA -> carbon dioxide + coenzyme A + 3-oxohexacosanoyl-CoA | endoplasmic reticulum membrane | 2.3.1.199 | Hanpo2_85337 or Hanpo2_87824 | 22345606
r_2167: B-ketoacyl-CoA reductase ((S)-3-hydroxyhexacosanoyl-CoA) | H+ + 3-oxohexacosanoyl-CoA + NADPH -> NADP(+) + (S)-3-hydroxyhexacosanoyl-CoA | endoplasmic reticulum membrane | 1.1.1.330 | Hanpo2_15214 | 22345606
r_2174: B-hydroxyacyl-CoA dehydratase (trans-hexacos-2-enoyl-CoA) | (S)-3-hydroxyhexacosanoyl-CoA <-> H2O + trans-hexacos-2-enoyl-CoA | endoplasmic reticulum membrane | 4.2.1.134 | Hanpo2_17379 | 22345606
r_2181: trans-2-enoyl-CoA reductase (n-C26:0CoA) | H+ + NADPH + trans-hexacos-2-enoyl-CoA -> NADP(+) + hexacosanoyl-CoA | endoplasmic reticulum membrane | 1.3.1.93 | Hanpo2_15639 | -
y300009: oleoyl-CoA desaturase (n-C18:1CoA - n-C18:2CoA), ER membrane | H+ + oxygen + NADH + oleoyl-CoA -> linoleoyl-CoA + 2 H2O + NAD | endoplasmic reticulum membrane | 1.14.19.1 | Hanpo2_15704 | -